ADGRL1 (latrophilin 1)
Signalling relations curated in SPIKE. Organism: Homo sapiens.

Member of: Adhesion GPCRs (family)
Upstream: MYC activates (+) ADGRL1 by transcription regulation. MYC putative target genes [Zeller 2006, PMID 17093053]
Interacts with: APC (Y2H) [PMID 20936779]